Pathway figure: Olig2 and the transcription factor network controlling motor neuron differentiation
Paper: Regulatory pathways linking progenitor patterning, cell fates and neurogenesis in the ventral neural tube. James Briscoe, et al. Philos Trans R Soc Lond B Biol Sci. 2008 Jan 12;363(1489):57-70. PMC2605486, F4
Possible Homo sapiens genes, matched automatically to the figure's text: IRX3, ISL1, ISL2, IS2, OLIG2, SOX1, SOX2, SOX3, SOX21

Caption: Olig2 and the transcription factor network controlling motor neuron differentiation. Olig2 promotes motor neuron development through its ability to repress the expression of antagonists of motor neuron formation, such as Irx3, Scl and other unidentified target genes (X). The actions of ligand-bound retinoic acid receptors lead to the expression of transcription factors that act downstream of Olig2, including MNR2, Lim3 and Ngn2. The expression of Ngn2 is negatively regulated by Hes proteins that act downstream of the Notch signalling pathway. The balance of SoxB activator and repressor functions within motor neuron progenitors further regulates the activity of Ngn2 (; ). The activator properties of Sox1–3 appear to induce the expression of unknown inhibitors of Ngn2 function (Y). Sox21 acts downstream of Ngn2 and opposes the actions of Sox1–3 by reducing the expression of Y, thereby elevating Ngn2 activity and facilitating motor neuron differentiation. Through their ability to block Ngn2 expression and activity, Notch signalling, Hes genes and Sox1–3 maintain progenitors in an undifferentiated state. The release of Ngn2 from these regulatory constraints leads to the upregulation of NeuroM and the exit of progenitors from the cell cycle. NeuroM then forms a transcriptional activator complex with Lim3 and Isl1/2, mediated by NLI, that displaces an Olig2 repressor complex from the Hb9 promoter and activates Hb9 expression to drive motor neuron-specific gene expression ().
